Receptor: Elane
Organism: Mus musculus
Protein name: Neutrophil elastase

Ligands in cell-cell communication lists:
- Kng1 (Kininogen-1): listed by Ding 2016